TNFRSF9: pathway-derived functional interactions
Reactome functional interaction network. Organism: Homo sapiens.

TNFRSF9 is acted on by [expression control] EP300, JUND, RAD21.
TNFRSF9 is functionally linked, without direction, to [same complex, same reaction, shared input] TNFSF9.
TNFRSF9 is functionally linked, without direction, to [same complex] TRAF2.